# cardiolipin
Type: small molecule
Organism: Homo sapiens
Identifier: CHEBI:28494

Targets:
- cardiolipin (small molecule) is a component of Inner_mitochondrial_membrane (complex). PMID 25627476